Ortholog: WD repeat-containing protein 11
KEGG ortholog K24260
Symbol: WDR11

[Diseases]
Hypogonadotropic hypogonadism (H00255)
Autosomal recessive intellectual developmental disorder (H00768)

[Functional classification]
KEGG Orthology (KO) > Brite Hierarchies > Protein families: genetic information processing > Membrane trafficking
KEGG Orthology (KO) > Brite Hierarchies > Protein families: signaling and cellular processes > Cilium and associated proteins
Membrane trafficking > Endosome - Lysosome transport > Others > Others
Cilium and associated proteins > Other cilia and associated proteins > Other cilium assembly proteins

[Genes in model organisms]
Homo sapiens (human): WDR11
Mus musculus (house mouse): Wdr11
Caenorhabditis elegans (nematode): Y110A7A.9
Arabidopsis thaliana (thale cress): AT2G26610, AT3G33530
Rattus norvegicus (rat): Wdr11
Danio rerio (zebrafish): wdr11
Oryza sativa japonica (Japanese rice): 4328234

[References]
Chernova OB et al. A novel member of the WD-repeat gene family, WDR11, maps to the 10q26 region and is disrupted by a chromosome translocation in human glioblastoma cells. Oncogene 20:5378-92 (2001) doi:10.1038/sj.onc.1204694
